Mezagitamab (USAN/INN)
KEGG drug D11945
Also called: Mezagitamab (genetical recombination) (JAN)

Properties:
- Formula: C6402H9884N1720O2024S42
- Exact mass: 144587.1641
- Mol weight: 144676.10
- Type: Peptide Monoclonal antibody
- Sequence: (Heavy chain) EVQLLESGGG LVQPGGSLRL SCAASGFTFD DYGMSWVRQA PGKGLEWVSD ISWNGGKTHY VDSVKGQFTI SRDNSKNTLY LQMNSLRAED TAVYYCARGS LFHDSSGFYF GHWGQGTLVT VSSASTKGPS VFPLAPSSKS TSGGTAALGC LVKDYFPEPV TVSWNSGALT SGVHTFPAVL QSSGLYSLSS VVTVPSSSLG TQTYICNVNH KPSNTKVDKR VEPKSCDKTH TCPPCPAPEL LGGPSVFLFP PKPKDTLMIS RTPEVTCVVV DVSHEDPEVK FNWYVDGVEV HNAKTKPREE QYNSTYRVVS VLTVLHQDWL NGKEYKCKVS NKALPAPIEK TISKAKGQPR EPQVYTLPPS REEMTKNQVS LTCLVKGFYP SDIAVEWESN GQPENNYKTT PPVLDSDGSF FLYSKLTVDK SRWQQGNVFS CSVMHEALHN HYTQKSLSLS PGK (Light chain) QSVLTQPPSA SGTPGQRVTI SCSGSSSNIG DNYVSWYQQL PGTAPKLLIY RDSQRPSGVP DRFSGSKSGT SASLAISGLR SEDEADYYCQ SYDSSLSGSV FGGGTKLTVL GQPKANPTVT LFPPSSEELQ ANKATLVCLI SDFYPGAVTV AWKADGSPVK AGVETTKPSK QSNNKYAASS YLSLTPEQWK SHRSYSCQVT HEGSTVEKTV APTECS (Disulfide bridge: H22-H96, H150-H206, H226-L215, H232-H'232, H235-H'235, H267-H327, H373-H431, H'22-H'96, H'150-H'206, H'226-L'215, H'267-H'327, H'373-H'431, L22-L89, L138-L197, L'22-L'89, L'138-L'197)

Efficacy:
- Antineoplasitc, Immunomodulator, Anti-CD38 antibody

Targets:
- CD38

Pathways of the targets:
- Hematopoietic cell lineage (hsa04640)

Classification:
- Target-based classification of drugs > Enzymes > Hydrolases (EC3) > ADP-ribosyl cyclase > CD38

Cross-references:
- CAS: 2227490-52-8
- PubChem: 497620358
